Racial disparities in prostate cancer: A complex interplay between socioeconomic inequities and genomics
Racial disparities in prostate cancer: A complex interplay between socioeconomic inequities and genomics. Dallin Lowder, et al. Cancer Lett. ;531:71-82. PMC9701576, F3

Androgen receptor (AR)-mediated regulation of prostate cancer. Directionality of the arrows (up = increase, down = decrease) and font color (red = increase, green = decrease) indicate the expression level of these drivers in Black men compared to White men with prostate cancer. Canonical AR signaling is mediated through androgen binding AR in the cytoplasm, which leads to a conformational change in AR causing it to dimerize. Upon dimerization, AR translocates to the nucleus and binds to androgen response elements (ARE) to allow transcription of many cancer-related genes. In Black men with prostate cancer, PSA and c-Myc levels are higher and TMPRSS2/ERG fusion rates are lower compared to White men with prostate cancer. A non-canonical AR signaling pathway mediated through PI3K and Akt also regulates AR signaling via phosphorylation. Many components of the PI3K pathway are upregulated in Black men with prostate cancer, including increased serum levels of growth factors, increased MNX1 activity, and preferential deletion of RGS12, leading to higher transcription of lipid metabolism genes such as SREBP1 and FASN.

Candidate Homo sapiens genes, from OCR of the figure and alias matching: AR, CTNNB1, APC, DBP, FOXA1, CHD1, PTEN, UBB, MNX1, TMPRSS2, ERG, FASN, TGFB3, RGS12
Candidate Mus musculus genes, from OCR of the figure and alias matching: Ar, Ctnnb1, Apc, Dbp, Foxa1, Chd1, Pten, Ubb, Mnx1, Myc, Tmprss2, Erg, Fasn, Egf, Tgfb3, Rgs12
